Pathway figure: Pomegranate (Punica granatum L.) and Its Rich Ellagitannins as Potential Inhibitors in Ulcerative Colitis
Paper: Pomegranate (Punica granatum L.) and Its Rich Ellagitannins as Potential Inhibitors in Ulcerative Colitis. Huimin Li, et al. Int J Mol Sci. 2023 Dec;24(24). PMC10744232, F1

Caption: The hydrolytic metabolic pathway of ellagitannin in the intestine was explained by using punicalagin as an example
